Receptor: ACVR1B+ACVR2A+CRIPTO
Organism: Homo sapiens

Ligands in cell-cell communication lists:
NODAL (Nodal homolog): listed by OmniPath ligrecextra